# buprenorphine
Type: chemical
Organism: Homo sapiens
Identifier: CHEBI:3216

Targets:
1. buprenorphine (chemical) up-regulates the activity of OPRM1 by chemical activation. PMID 9686407
2. buprenorphine (chemical) down-regulates the activity of OPRK1 by chemical inhibition. PMID 9686407, PMID 9262330